Prostaglandins F
organism not stated, Comparative Toxicogenomics Database, MeSH D011460

Interactions in context:
- TP53 protein results in decreased secretion of Prostaglandins F (PMID 18703674)
